Ficus dubia Latex Extract Induces Cell Cycle Arrest and Apoptosis by Regulating the NFKB Pathway in Inflammatory Human Colorectal Cancer Cell Lines
Ficus dubia Latex Extract Induces Cell Cycle Arrest and Apoptosis by Regulating the NF-κB Pathway in Inflammatory Human Colorectal Cancer Cell Lines. Rentong Hu, et al. Cancers (Basel). 2022 Jun;14(11):2665. PMC9179257, F1

The experimental design of non-inflammatory and inflammatory models.
